Complement C3b (Complement C3, C3, UniProt P01024)

Organism: Homo sapiens

Function:
C3 plays a central role in the activation of the complement system. Its processing by C3 convertase is the central reaction in both classical and alternative complement pathways. After activation C3b can bind covalently, via its reactive thioester, to cell surface carbohydrates or immune aggregates.

Reactions it takes part in:
Complement C3 => Complement C3a + Complement C3b
Complement C3b + C3C5 convertase (2) => C2a,C3b,C4b Convertase

Regulation:
Complement C3 activates (+) Complement C3b
CFB,C3 complex with H2O activates (+) Complement C3b
Complement C3b activates (+) C3C5 convertase (1)
[Complement factor B:Complement C3:Water] activates (+) [Complement factor B:Complement C3b]
[Complement factor B:Complement C3b] activates (+) [Complement factor B-b:Complement C3b]
Complement factor D activates (+) [Complement factor B-b:Complement C3b]
[Complement factor B-b:Complement C3b] activates (+) Complement factor B-a
[Complement factor B-b:Complement C3b] activates (+) [Complement factor B-b:Complement C3b:Properdin]
Properdin activates (+) [Complement factor B-b:Complement C3b:Properdin]
[Complement factor B-b:Complement C3b:Properdin] activates (+) [Properdin:Complement factor B-b:Complement C3b:Complement C5]
[Properdin:Complement factor B-b:Complement C3b:Complement C5] activates (+) Complement C5a
[Properdin:Complement factor B-b:Complement C3b:Complement C5] activates (+) [Properdin:Complement C5b:Complement factor B-b:Complement C3b:Complement component C6]
Complement component C6 activates (+) [Properdin:Complement C5b:Complement factor B-b:Complement C3b:Complement component C6]
[Properdin:Complement C5b:Complement factor B-b:Complement C3b:Complement component C6] activates (+) [Complement C5b:Complement component C6:Complement component C7]